Type: natural product

Targets:
protein phosphatase 1 catalytic subunit alpha [PPP1CA] (inhibitor, inhibition; pIC50 10.0; human; PMID 9354230)
protein phosphatase 2 catalytic subunit alpha [PPP2CA] (inhibitor, inhibition; pIC50 9.0-10.0; human; PMID 9354230)

Ligand: microcystin-LR